Tspan1
Organism: Mus musculus
Protein name: Tetraspanin-1

Ligands in cell-cell communication lists:
1. Mdk (Midkine): listed by Baccin 2020, Cain 2020, ConnectomeDB2025, LIANA mouse consensus, OmniPath ligrecextra, Skelly 2018; inferred from the human pair; GrowthFactor; secreted ligand; curators' verdict: not expressed; PMID 18851943